Organism: Homo sapiens
Source: iPTMnet

Substrates (phosphorylation sites) (1):
- MAP2K7 (mitogen-activated protein kinase kinase 7): S271 (neXtProt); T275 (neXtProt); PMID 10347227, 10713157

Enzyme: MAP3K2 (mitogen-activated protein kinase kinase kinase 2)
